A biochemical reaction

Equation:
D-Sorbitol + NADP+ <=> L-Sorbose + NADPH + H+

Compounds:
* NADPH (C00005, C21H30N7O17P3)
* NADP+ (C00006, C21H29N7O17P3)
* H+ (C00080, H)
* L-Sorbose (C00247, C6H12O6)
* D-Sorbitol (C00794, C6H14O6)

Substrate-product pairs:
* NADPH / NADP+ (RC00001)
* L-Sorbose / D-Sorbitol (RC00102)

Pathways:
* Fructose and mannose metabolism (map00051)
* Metabolic pathways (map01100)

Name of this reaction: D-glucitol:NADP+ oxidoreductase
KEGG reaction R07346

Enzymes:
* sorbose reductase (EC 1.1.1.289)

Orthologs:
* sorbose reductase (SOU1, K17742)
* sorbose reductase (sr, K19633)

Cross-references:
* RHEA: 14612
